A KEGG ortholog group

Functional classification
  KEGG Orthology (KO) > Not Included in Pathway or Brite > Poorly characterized > Function unknown

Name of this ortholog: uncharacterized protein
KEGG ortholog K07086

Genes in model organisms
  Mycobacterium tuberculosis H37Rv: Rv2387
  Synechocystis sp. PCC 6803: slr1512

Cross-references
  COG: COG3329
